Rbbp8 (retinoblastoma binding protein 8, endonuclease)
Mus musculus, PhosphoSitePlus regulatory sites

Protein type: EC 3.1.-.-; Transcription, coactivator/corepressor
UniProt: Q80YR6

Modified sites with a known effect (2):
- T843 phosphorylation: FRYIPPNtPENFWEV | domain SAE2 | process: DNA repair, induced; cell growth, inhibited; cell growth, induced; transcription, inhibited | PMID 31097467; 36640339
- T855 phosphorylation: WEVGFPStQTCLERG | domain SAE2 | function: phosphorylation | process: cell cycle regulation; carcinogenesis, induced; DNA repair, induced; cell growth, inhibited; cell growth, induced; transcription, inhibited; signaling pathway regulation | PMID 31097467; 32989150; 34521752; 36640339
